Cthrc1 (MGI:MGI:1915838)
Organism: Mus musculus
Type: Gene Ontology causal activity model

Annotated activities:
- Cthrc1 has Wnt-protein binding; input Wnt3a [physical interaction: PMID 18606138]
- Cthrc1 has Wnt-protein binding; input Wnt5a [physical interaction: PMID 18606138]
- Cthrc1 has Wnt-protein binding; input Wnt11 [physical interaction: PMID 18606138]
- Cthrc1 has frizzled binding; input Fzd5 [physical interaction: PMID 18606138]
- Cthrc1 has frizzled binding; input Fzd3 [physical interaction: PMID 18606138]
- Cthrc1 has frizzled binding; input Fzd6 [physical interaction: PMID 18606138]
- Cthrc1 acts causally upstream of or within cell migration [sequence orthology: GO_REF:0000008]
- Cthrc1 acts causally upstream of or within positive regulation of osteoblast differentiation [mutant phenotype: PMID 18779865]
- Cthrc1 acts causally upstream of or within negative regulation of canonical Wnt signaling pathway [direct assay: PMID 18606138]
- Cthrc1 acts causally upstream of or within establishment of planar polarity involved in neural tube closure [genetic interaction: PMID 18606138]
- Cthrc1 acts causally upstream of or within cochlea morphogenesis [genetic interaction: PMID 18606138]
- Cthrc1 acts causally upstream of or within ossification involved in bone remodeling (occurs in bone) [mutant phenotype: PMID 18779865]
- Cthrc1 acts causally upstream of or within positive regulation of osteoblast proliferation [mutant phenotype: PMID 18779865]
- Cthrc1 acts causally upstream of or within inner ear receptor cell stereocilium organization (occurs in inner ear) [genetic interaction: PMID 18606138]
- Cthrc1 acts causally upstream of or within Wnt signaling pathway, planar cell polarity pathway [mutant phenotype: PMID 18606138]
- Cthrc1 acts causally upstream of or within positive regulation of protein binding [direct assay: PMID 18606138]
- Cthrc1 has protein binding; input Ror2 [physical interaction: PMID 18606138]
Other statements:
- Cthrc1 (located in cytoplasm (part of carotid artery; part of vascular associated smooth muscle cell)) [direct assay: PMID 18467647]
- Cthrc1 (located in extracellular matrix) [sequence orthology: GO_REF:0000008]
- Cthrc1 (located in extracellular region) [sequence orthology: GO_REF:0000008]